Degree-based circular STRING PPIs of the DEPs that are targeted by FDA-approved therapeutics and (pre)clinical trial therapeutics
Prioritizing FDA approved therapeutics for treating sepsis phenotypes: A network modeling approach based on neutrophil proteomics. Jordan C. Langston, et al. Front Immunol. 2025;16(NA). PMC12391923, F7

Degree-based circular STRING PPIs of the DEPs that are targeted by FDA-approved therapeutics and (pre)clinical trial therapeutics. Circles represent nodes (i.e., proteins) and edges between them represent physical or functional interactions. The thickness of the edge represents the amount of confidence associated with each interaction; thicker edges have greater data support (from the literature, experiments, etc.) associated with it compared to thinner edges. Node size is proportional to the degree of the proteins and is presented in a clockwise fashion (e.g., ALB has the highest degree and DAGLB has the lowest degree). Red nodes are classified as hubs, blue nodes are non-hubs and green nodes are unique upregulated hubs that play a role in the NETs pathway in Figure 5 in a specific neutrophil phenotype. Specifically, VTN is unique in the Hybrid phenotype, TRPV2 in the Hypoimmune phenotype and H2AC21 in the Hyperimmune phenotype

Text mining of the figure suggests these Homo sapiens genes: PMPCA, ORM2, NDUFV2, DDX3Y, DHCR7, FGG, TPP1, ALPL, MME, RALA, BAZ1B, PAK1, RNASE3, UGCG, FLNC, TRPV2, H2AC21, BLVRB, FPR1, GNB1, EED, CACNA1G, GSTM2, EPX, IDH3A, CYB5R3, PPT1, MIF, FTH1, ALG1, EXOC8, SP110, TAOK1, HAPLN1, MIA3, UBE4A, PPIH, SPPL2A, LRSAM1, MBOAT7, TLR1, ATP2B1, TF, PPP2CA, PDHA1, TSPO, VTN, PRTN3, TTR, CD74, DAGLB, ALB, CDC42, ASRGL1, APP
